Left side:
- doxorubicin [doxorubicin(1+)] (inside): CHEBI:64816; formula C27H30NO11, charge 1; SMILES COc1cccc2c1C(=O)c1c(O)c3c(c(O)c1C2=O)C[C@@](O)(C(=O)CO)C[C@@H]3O[C@H]1C[C@H]([NH3+])[C@H](O)[C@H](C)O1
- H(+) [hydron] (outside): CHEBI:15378; formula H, charge 1; SMILES [H+]
Right side:
- doxorubicin [doxorubicin(1+)] (outside): CHEBI:64816; formula C27H30NO11, charge 1; SMILES COc1cccc2c1C(=O)c1c(O)c3c(c(O)c1C2=O)C[C@@](O)(C(=O)CO)C[C@@H]3O[C@H]1C[C@H]([NH3+])[C@H](O)[C@H](C)O1
- H(+) [hydron] (inside): CHEBI:15378; formula H, charge 1; SMILES [H+]
Reaction SMILES (left to right): COC1=C2C(=O)C3=C(O)C4=C(C[C@@](O)(C(=O)CO)C[C@@H]4O[C@H]4C[C@H]([NH3+])[C@H](O)[C@H](C)O4)C(O)=C3C(=O)C2=CC=C1.[H+]>>COC1=C2C(=O)C3=C(O)C4=C(C[C@@](O)(C(=O)CO)C[C@@H]4O[C@H]4C[C@H]([NH3+])[C@H](O)[C@H](C)O4)C(O)=C3C(=O)C2=CC=C1.[H+]
Status: approved, transport across a membrane, chemically balanced.

Literature: PMID:20212112

These participants make up RHEA:35075: doxorubicin(in) + H(+)(out) = doxorubicin(out) + H(+)(in)
